ABC-type taurine transporter
Rhea reaction RHEA:14613

Enzyme classification: EC 7.6.2.7, ABC-type taurine transporter
Equation: taurine(out) + ATP + H2O = taurine(in) + ADP + phosphate + H(+)
Left side:
- taurine [taurine zwitterion] (outside): CHEBI:507393; formula C2H7NO3S, charge 0; SMILES [NH3+]CCS(=O)(=O)[O-]
- ATP [ATP(4−)]: CHEBI:30616; formula C10H12N5O13P3, charge -4; SMILES Nc1ncnc2c1ncn2[C@@H]1O[C@H](COP(=O)([O-])OP(=O)([O-])OP(=O)([O-])[O-])[C@@H](O)[C@H]1O
- H2O [water]: CHEBI:15377; formula H2O, charge 0; SMILES O
Right side:
- taurine [taurine zwitterion] (inside): CHEBI:507393; formula C2H7NO3S, charge 0; SMILES [NH3+]CCS(=O)(=O)[O-]
- ADP [ADP(3−)]: CHEBI:456216; formula C10H12N5O10P2, charge -3; SMILES Nc1ncnc2c1ncn2[C@@H]1O[C@H](COP(=O)([O-])OP(=O)([O-])[O-])[C@@H](O)[C@H]1O
- phosphate [hydrogenphosphate]: CHEBI:43474; formula HO4P, charge -2; SMILES O=P([O-])([O-])O
- H(+) [hydron]: CHEBI:15378; formula H, charge 1; SMILES [H+]
Reaction SMILES (left to right): [NH3+]CCS(=O)(=O)[O-].NC1=NC=NC2=C1N=CN2[C@@H]1O[C@H](COP(=O)([O-])OP(=O)([O-])OP(=O)([O-])[O-])[C@@H](O)[C@H]1O.[H]O[H]>>[NH3+]CCS(=O)(=O)[O-].NC1=NC=NC2=C1N=CN2[C@@H]1O[C@H](COP(=O)([O-])OP(=O)([O-])[O-])[C@@H](O)[C@H]1O.O=P([O-])([O-])O.[H+]
Status: approved, transport across a membrane, chemically balanced.
Gene Ontology function: GO:0015411 ABC-type taurine transporter transporter activity
Cross-references: EcoCyc ABC-64-RXN; MetaCyc ABC-64-RXN

Enzymes curated in Swiss-Prot (46 proteins, 44 organisms):
- Burkholderia cenocepacia (strain HI2424): tauB, Taurine import ATP-binding protein TauB (A0KAV6; by sequence model)
- Burkholderia lata (strain ATCC 17760 / DSM 23089 / LMG 22485 / NCIMB 9086 / R18194 / 383): tauB, Taurine import ATP-binding protein TauB (Q39CJ6; by sequence model)
- Burkholderia mallei (strain ATCC 23344): tauB, Taurine import ATP-binding protein TauB (Q62AW4; by sequence model)
- Burkholderia orbicola (strain AU 1054): tauB, Taurine import ATP-binding protein TauB (Q1BT84; by sequence model)
- Burkholderia pseudomallei (strain 1710b): tauB, Taurine import ATP-binding protein TauB (Q3JKX3; by sequence model)
- Burkholderia pseudomallei (strain K96243): tauB, Taurine import ATP-binding protein TauB (Q63JZ3; by sequence model)
- Burkholderia thailandensis (strain ATCC 700388 / DSM 13276 / CCUG 48851 / CIP 106301 / E264): tauB, Taurine import ATP-binding protein TauB (Q2T751; by sequence model)
- Chromobacterium violaceum (strain ATCC 12472 / DSM 30191 / JCM 1249 / CCUG 213 / NBRC 12614 / NCIMB 9131 / NCTC 9757 / MK): tauB, Taurine import ATP-binding protein TauB (Q7NU46; by sequence model)
- Cupriavidus necator (strain ATCC 17699 / DSM 428 / KCTC 22496 / NCIMB 10442 / H16 / Stanier 337) (Ralstonia eutropha): tauB, Taurine import ATP-binding protein TauB (Q0K2U3; by sequence model)
- Cupriavidus pinatubonensis (strain JMP 134 / LMG 1197) (Cupriavidus necator (strain JMP 134)): tauB, Taurine import ATP-binding protein TauB (Q471U2; by sequence model)
- Escherichia coli (strain K12): tauB, Taurine import ATP-binding protein TauB (Q47538; by sequence model)
- Escherichia coli (strain UTI89 / UPEC): tauB, Taurine import ATP-binding protein TauB (Q1RFH8; by sequence model)
- Escherichia coli O157:H7: tauB, Taurine import ATP-binding protein TauB (Q8X5I6; by sequence model)
- Escherichia coli O6:H1 (strain CFT073 / ATCC 700928 / UPEC): tauB, Taurine import ATP-binding protein TauB (Q8FKF5; by sequence model)
- Escherichia coli O6:K15:H31 (strain 536 / UPEC): tauB, Taurine import ATP-binding protein TauB (Q0TKS1; by sequence model)
- Jannaschia sp. (strain CCS1): tauB, Taurine import ATP-binding protein TauB (Q28K97; by sequence model)
- Mesorhizobium japonicum (strain LMG 29417 / CECT 9101 / MAFF 303099) (Mesorhizobium loti (strain MAFF 303099)): tauB, Taurine import ATP-binding protein TauB (Q98DW6; by sequence model)
- Paraburkholderia xenovorans (strain LB400): tauB3, Taurine import ATP-binding protein TauB 3 (Q13IS7; by sequence model); tauB2, Taurine import ATP-binding protein TauB 2 (Q13KX9; by sequence model); tauB1, Taurine import ATP-binding protein TauB 1 (Q146E7; by sequence model)
- Paracoccus pantotrophus (Thiosphaera pantotropha): tauB, Taurine import ATP-binding protein TauB (Q6RH47; by sequence model)
- Pelagibacter ubique (strain HTCC1062): tauB, Taurine import ATP-binding protein TauB (Q4FMG5; by sequence model)
- Pseudomonas aeruginosa (strain ATCC 15692 / DSM 22644 / CIP 104116 / JCM 14847 / LMG 12228 / 1C / PRS 101 / PAO1): tauB, Taurine import ATP-binding protein TauB (Q9HX79; by sequence model)
- Pseudomonas aeruginosa (strain UCBPP-PA14): tauB, Taurine import ATP-binding protein TauB (Q02SA6; by sequence model)
- Pseudomonas entomophila (strain DSM 28517 / CCUG 61470 / CECT 7985 / L48): tauB, Taurine import ATP-binding protein TauB (Q1IGM2; by sequence model)
- Pseudomonas fluorescens (strain ATCC BAA-477 / NRRL B-23932 / Pf-5): tauB, Taurine import ATP-binding protein TauB (Q4KK16; by sequence model)
- Pseudomonas fluorescens (strain Pf0-1): tauB, Taurine import ATP-binding protein TauB (Q3KJQ7; by sequence model)
- Pseudomonas putida (Arthrobacter siderocapsulatus): tauB, Taurine import ATP-binding protein TauB (Q8KZR4; by sequence model)
- Pseudomonas putida (strain ATCC 47054 / DSM 6125 / CFBP 8728 / NCIMB 11950 / KT2440): tauB, Taurine import ATP-binding protein TauB (Q88RA1; by sequence model)
- Pseudomonas savastanoi pv. phaseolicola (strain 1448A / Race 6) (Pseudomonas syringae pv. phaseolicola (strain 1448A / Race 6)): tauB, Taurine import ATP-binding protein TauB (Q48C94; by sequence model)
- Pseudomonas syringae pv. tomato (strain ATCC BAA-871 / DC3000): tauB, Taurine import ATP-binding protein TauB (Q87UH7; by sequence model)
- Rhizobium etli (strain ATCC 51251 / DSM 11541 / JCM 21823 / NBRC 15573 / CFN 42): tauB, Taurine import ATP-binding protein TauB (Q2K164; by sequence model)
- Rhizobium johnstonii (strain DSM 114642 / LMG 32736 / 3841) (Rhizobium leguminosarum bv. viciae): tauB, Taurine import ATP-binding protein TauB (Q1M7R4; by sequence model)
- Rhizobium meliloti (strain 1021) (Ensifer meliloti) (Sinorhizobium meliloti): tauB, Taurine import ATP-binding protein TauB (Q92UX0; by sequence model)
- Roseobacter denitrificans (strain ATCC 33942 / OCh 114) (Erythrobacter sp. (strain OCh 114)) (Roseobacter denitrificans): tauB, Taurine import ATP-binding protein TauB (Q16BJ3; by sequence model)
- Ruegeria pomeroyi (strain ATCC 700808 / DSM 15171 / DSS-3) (Silicibacter pomeroyi): tauB, Taurine import ATP-binding protein TauB (Q5LVM5; by sequence model)
- Shigella boydii serotype 4 (strain Sb227): tauB, Taurine import ATP-binding protein TauB (Q325N3; by sequence model)
- Shigella dysenteriae serotype 1 (strain Sd197): tauB, Taurine import ATP-binding protein TauB (Q32IZ6; by sequence model)
- Shigella flexneri: tauB, Taurine import ATP-binding protein TauB (Q83MA0; by sequence model)
- Shigella flexneri serotype 5b (strain 8401): tauB, Taurine import ATP-binding protein TauB (Q0T7M2; by sequence model)
- Shigella sonnei (strain Ss046): tauB, Taurine import ATP-binding protein TauB (Q3Z542; by sequence model)
- Sinorhizobium fredii (strain NBRC 101917 / NGR234): tauB, Taurine import ATP-binding protein TauB (Q6W2B1; by sequence model)
- Yersinia pestis: tauB, Taurine import ATP-binding protein TauB (Q8ZJD0; by sequence model)
- Yersinia pestis bv. Antiqua (strain Antiqua): tauB, Taurine import ATP-binding protein TauB (Q1C2S1; by sequence model)
- Yersinia pestis bv. Antiqua (strain Nepal516): tauB, Taurine import ATP-binding protein TauB (Q1CCR9; by sequence model)
- Yersinia pseudotuberculosis serotype I (strain IP32953): tauB, Taurine import ATP-binding protein TauB (Q664P8; by sequence model)

Literature: PMID:8808933, PMID:31802112
